Relations of Homo sapiens LINC01609 in Comparative Toxicogenomics Database, through Pathway Commons

LINC01609 is affected by Aflatoxin B2 alpha [PMID 30157460]; benzo[a]pyrene [PMID 30157460].